Reaction: PMF (MNXM01) [side 1] + Heptanoate (MNXM1093203) [side 1] + ATP (MNXM3) [side 2] + CoA (MNXM727276) [side 2] = PMF (MNXM01) [side 2] + Heptanoyl-COA (MNXM1093205) [side 2] + diphosphate (MNXM11) [side 2] + AMP (MNXM728294) [side 2]
Not balanced or not checked. Transport between compartments.

The same reaction in each source database:
- BiGG: AMP C10H12N5O7P [cytosol] + H+ [cytosol] + Diphosphate [cytosol] + Heptanoyl-COA [cytosol] = ATP C10H12N5O13P3 [cytosol] + Coenzyme A [cytosol] + H+ [periplasm] + Heptanoate [periplasm]

Names: Fatty acid CoA ligase heptanoate transport via vectoral Co A coupling

Source identifiers: BiGG FACOAL70t2pp
MetaNetX MNXR157257
